3,4,5,3',4'-pentachlorobiphenyl (part 1 of 2)
Mus musculus, Comparative Toxicogenomics Database, MeSH C023035

3,4,5,3',4'-pentachlorobiphenyl results in increased expression of mRNA:
- Acot7, Acy1, Adam2, Aldh3a1, Ap1s1, Aprt, Aptx, Atosb, Atp1b3, Aup1, Ccdc85b, Cd36, Cdk13, Cenpx, Cetn4, Cpox, Cyp2s1, Dclk1, Dnajb11, Dysf, Ephx1, Fbxo21, Fgd5, Gclc, Gpr35, Gsdmd, Gstp2, Gstt2, H6pd, Hspa4l, Josd1, Kpna6, Lpin2, Lrp2, Mapkapk5, Mat2b, Mcm3ap, Mios, Mrpl37, Myoz2, Nomo1, Nphp1, Pla2g2c, Pla2g4a, Rbm33, Rbp4, Rgs9, Rplp0, Rrp1b, Sfr1, Slc27a2, Slc66a2, Srp19, Srpra, Tbcel, Tnfaip2, Tspan7, Tspan8, Txnl4a, Utp25, Uvrag, Xdh, Ypel1 (PMID 23994337)
- Adm, Bmal1, B2m, Bax, Cat, Creb1, Dpp4, Foxo1, Gsta1, Gstm4, Irs1, Met, Nampt, Nr1i2, Rcan1, Rela, Sirt1, Slc27a4, Sod1 (PMID 37080397)
- Atf4, Col1a1, Cxcl1, Cxcl15, Cxcl9, Ddit3, Opa1, Smad3, Srebf1, Tgfb1 (PMID 39197524)
- Cpt1a, Cyp2b10, Cyp4a10, Fabp1, Igf1, Ins1, Nkx6-1, Nr4a3, Pck1, Ppy (PMID 30312631)
- Abcc2, Abcc3, Abcc5, Abcc6 (PMID 15833929)
- Ccl3, Cyp1b1, Gstm3, Nfe2l2 (PMID 24378064)
- Fmo3, Serpine1, Timp1, Tnf (PMID 28163111)
- Ugt1a1, Ugt1a6a, Ugt1a9, Ugt2b35 (PMID 19144771)
- Il1b, Insig1, Lpl (PMID 29216392)
- Ccl2, Il6 (PMID 19265715)
- Cyp1a2, Tiparp (PMID 20702594)
- Gstm2, Notch1 (PMID 18042819)
- Nqo1, Nr1i3 (PMID 17627975)
- Slco2b1, Slco3a1 (PMID 15919853)
- Ahrr (PMID 31563530)
- Cyp17a1 (PMID 12781204)
- Cyp1a1 (PMID 12628580)
- Fas (PMID 28973532)
- Gstm1 (PMID 18723825)
- Socs2 (PMID 15371557)
- Vcam1 (PMID 24709675)

3,4,5,3',4'-pentachlorobiphenyl affects the expression of mRNA:
- Adipor1, Arnt, Atf6, Atg7, Cltc, Cpt1a, Cyb5r1, Cyp3a11, Ddit3, Dnmt1, Dnmt3a, Dnmt3b, Eef2, Eif3f, Esr1, Esrra, Fasn, Foxa2, G6pc1, Gapdh, Gck, Gpx1, Gsk3b, Gusb, Hat1, Hdac1, Hdac3, Hdac4, Hgf, Hif1a, Icam1, Ide, Igf1, Igf1r, Igfbp1, Igfbp2, Ikbkb, Il1a, Insr, Irs2, Ldhb, Lrp1, Mtor, Nr3c1, Pck1, Pgk1, Plin2, Ppara, Ppard, Ppargc1a, Prdx1, Rplp0, Rxra, Slc27a1, Slc38a2, Sod3, Spp1, Tcf7l2, Tubb5, Txnrd2, Vcam1, Xbp1 (PMID 37080397)
- Acot3, Acp3, Ca8, Carmil1, Cbr1, Cc2d1b, Ccn2, Ccs, Cd36, Chad, Clcnka, Cpeb4, Dysf, Ehd3, Elovl5, Fbxw9, Gsta2, Gstm2, Insl6, Lhpp, Neurl3, Lyn, Med1, Or14j3, Pcp4l1, Pdzrn3, Pla2g12a, Pmm1, Rcn1, Rnaset2b, Scd2, Scgb3a2, Sf3b4, Srgn, Thbd, Tsku (PMID 20702594)
- Ahr, Cyp1a1, Cyp1a2, Cyp1b1, Keap1, Nfe2l2 (PMID 31563530)
- Cdca5, Col1a1, Zfp219 (PMID 23994337)
- Tiparp (PMID 18042819)

3,4,5,3',4'-pentachlorobiphenyl results in decreased expression of mRNA:
- Alb, Anxa4, Banf1, Ca3, Ccdc80, Cxcl12, Dcn, Gas1, Gcgr, Gnpda1, Golga3, Gpd2, Hal, Id1, Lyzl1, Mfap4, Mmp23, Mrps24, Ppp2r5e, Snrk, Srebf1, Tkfc, Wdr45 (PMID 23994337)
- Alas2, Apoa1, Cyp2d40, Cyp3a11, Elovl2, Mims2, Nrbp2, Paqr9, Plin4, Rnf169, Scp2, Serpina11, Smarcc2, St3gal3, Ugt1a6b, Ulk1, Zfp865 (PMID 38619879)
- Acaca, Gys2, Hspa5, Ldha, Plagl1, Slc2a1, Slc2a2 (PMID 37080397)
- Hmox1, Nfe2l2, Nqo1, Ocln, Tjp1 (PMID 37598416)
- Ahr, G6pc1, Nr1i2, Pnpla3 (PMID 30312631)
- Fis1, Gadd45b, Mff, Mfn2 (PMID 39197524)
- Cpt1a, Fasn, Fgf21 (PMID 28163111)
- Fads1, Gk, Scd1 (PMID 29216392)
- Ifng, Il2, Tnf (PMID 31563530)
- Pon1, Pon2, Pon3 (PMID 22653878)
- Gstm5, Mgst3 (PMID 18723825)
- Il10, Pklr (PMID 28973532)
- Aadac (PMID 22429928)
- Adipoq (PMID 33026256)
- Cyp11a1 (PMID 12781204)
- Cyp4a14 (PMID 17627975)
- Hamp (PMID 25686467)
- Hamp2 (PMID 28213091)
- Sod1 (PMID 24378064)

3,4,5,3',4'-pentachlorobiphenyl results in increased expression of protein:
- Bax, Casp3, Casp8, Casp9 (PMID 31563530)
- Icam1, Sele, Selp, Thbd (PMID 28973532)
- Il1b, Rela, Tnf (PMID 37598416)
- Ccl2, Il6 (PMID 19265715)
- Hmox1, Serpine1 (PMID 28163111)
- Ins1, Srebf1 (PMID 39197524)
- Nqo1 (PMID 24378064)
- Vcam1 (PMID 20406653)

3,4,5,3',4'-pentachlorobiphenyl results in increased secretion of protein:
- Csf3, Ifng, Il13, Il1b, Serpine1 (PMID 29216392)
- Ccl2, Il6, Mmp2, Mmp9 (PMID 27663891)
- Adipoq (PMID 33026256)

3,4,5,3',4'-pentachlorobiphenyl results in decreased expression of protein:
- Hmox1, Il10, Nfe2l2, Nqo1, Ocln, Tjp1 (PMID 37598416)
- Cpt1c, Ppargc1a (PMID 39197524)
- Bcl2 (PMID 31563530)

3,4,5,3',4'-pentachlorobiphenyl results in increased activity of protein:
- Cyp1a1, Cyp1a2 (PMID 10986007)
- Gpt, Mmp9 (PMID 39197524)
- Ahr (PMID 20435555)

3,4,5,3',4'-pentachlorobiphenyl results in decreased secretion of protein:
- Ifng, Il2, Tnf (PMID 31563530)
- Selp (PMID 29216392)

3,4,5,3',4'-pentachlorobiphenyl binds to protein:
- Ahr (PMID 15371557)

3,4,5,3',4'-pentachlorobiphenyl results in decreased activity of protein:
- Cat (PMID 37598416)

3,4,5,3',4'-pentachlorobiphenyl results in increased secretion of protein alternative form:
- Icam1 (PMID 29216392)

Interactions in context:
- [3,4,5,3',4'-pentachlorobiphenyl binds to AHR protein] which results in increased expression of ABCC2 mRNA (PMID 15833929)
- [3,4,5,3',4'-pentachlorobiphenyl binds to AHR protein] which results in increased expression of ABCC3 mRNA (PMID 15833929)
- [3,4,5,3',4'-pentachlorobiphenyl binds to AHR protein] which results in increased expression of ABCC5 mRNA (PMID 15833929)
- [3,4,5,3',4'-pentachlorobiphenyl binds to AHR protein] which results in increased expression of ABCC6 mRNA (PMID 15833929)
- [3,4,5,3',4'-pentachlorobiphenyl co-treated with Methionine deficiency co-treated with Choline deficiency] results in decreased expression of ACACA mRNA (PMID 28973532)
- [2,3,7,8-tetrachlorodibenzofuran co-treated with 3,4,5,3',4'-pentachlorobiphenyl] results in increased activity of AHR protein (PMID 20435555)
- [3,4,3',4'-tetrachlorobiphenyl co-treated with 3,4,5,3',4'-pentachlorobiphenyl co-treated with 3,4,5,3',4',5'-hexachlorobiphenyl co-treated with 2,3,3',4,4'-pentachlorobiphenyl co-treated with 2,3',4,4',5-pentachlorobiphenyl co-treated with 2,2',3',4,4',5-hexachlorobiphenyl co-treated with 2,4,5,2',4',5'-hexachlorobiphenyl co-treated with PCB 180] promotes the reaction [AHR protein results in increased expression of CYP1A2 mRNA] (PMID 20961953)
- 3,4,5,3',4'-pentachlorobiphenyl binds to and affects the localization of AHR protein (PMID 21292640)
- [3,4,5,3',4'-pentachlorobiphenyl binds to and affects the localization of AHR protein] which results in increased expression of CYP1A1 mRNA (PMID 21292640)
- 3,4,5,3',4'-pentachlorobiphenyl binds to and results in increased activity of AHR protein (PMID 12628580, 15919853, 18835618)
- [3,4,5,3',4'-pentachlorobiphenyl co-treated with Sunphenon] results in increased expression of AHR mRNA (PMID 24378064)
- 3,4,5,3',4'-pentachlorobiphenyl inhibits the reaction [aroclor 1260 results in decreased expression of AHR mRNA] (PMID 30312631)
- 3,4,5,3',4'-pentachlorobiphenyl promotes the reaction [AHR protein results in increased expression of CYP1A2] (PMID 20961953)
- [AHR protein co-treated with CYP1A2 protein] affects the susceptibility to [3,4,3',4'-tetrachlorobiphenyl co-treated with 3,4,5,3',4'-pentachlorobiphenyl co-treated with 3,4,5,3',4',5'-hexachlorobiphenyl co-treated with 2,3,3',4,4'-pentachlorobiphenyl co-treated with 2,3',4,4',5-pentachlorobiphenyl co-treated with 2,2',3',4,4',5-hexachlorobiphenyl co-treated with 2,4,5,2',4',5'-hexachlorobiphenyl co-treated with PCB 180] (PMID 20961953)
- aroclor 1260 inhibits the reaction [3,4,5,3',4'-pentachlorobiphenyl results in decreased expression of AHR mRNA] (PMID 30312631)
- 3,4,5,3',4'-pentachlorobiphenyl inhibits the reaction [aroclor 1260 results in increased expression of ANGPTL8 mRNA] (PMID 30312631)
- [3,4,5,3',4'-pentachlorobiphenyl co-treated with Methionine deficiency co-treated with Choline deficiency] results in decreased expression of APOB mRNA (PMID 28973532)
- [Palm Oil analog co-treated with 3,4,5,3',4'-pentachlorobiphenyl] results in increased expression of ATF4 mRNA (PMID 39197524)
- [Palm Oil co-treated with 3,4,5,3',4'-pentachlorobiphenyl] results in increased expression of ATF4 mRNA (PMID 39197524)
- [3,4,5,3',4'-pentachlorobiphenyl co-treated with 2,4,5,2',4',5'-hexachlorobiphenyl co-treated with Diethylnitrosamine] results in increased expression of BLVRB protein (PMID 23457121)
- [3,4,5,3',4'-pentachlorobiphenyl co-treated with Sunphenon] affects the expression of CAT mRNA (PMID 24378064)
- Melatonin inhibits the reaction [3,4,5,3',4'-pentachlorobiphenyl results in decreased activity of CAT protein] (PMID 37598416)
- CAV1 affects the reaction [3,4,5,3',4'-pentachlorobiphenyl results in increased expression of CCL2 mRNA] (PMID 19265715)
- CAV1 affects the reaction [3,4,5,3',4'-pentachlorobiphenyl results in increased expression of CCL2 protein] (PMID 19265715)
- CAV1 affects the reaction [3,4,5,3',4'-pentachlorobiphenyl results in increased expression of IL6 mRNA] (PMID 19265715)
- CAV1 affects the reaction [3,4,5,3',4'-pentachlorobiphenyl results in increased expression of IL6 protein] (PMID 19265715)
- CAV1 gene mutant form inhibits the reaction [3,4,5,3',4'-pentachlorobiphenyl results in increased expression of VCAM1 mRNA] (PMID 24709675)
- CAV1 gene mutant form promotes the reaction [3,4,5,3',4'-pentachlorobiphenyl results in increased expression of NQO1 protein] (PMID 24709675)
- CAV1 mutant form inhibits the reaction [3,4,5,3',4'-pentachlorobiphenyl results in increased expression of VCAM1 protein] (PMID 20406653)
- CAV1 mutant form inhibits the reaction [3,4,5,3',4'-pentachlorobiphenyl results in increased phosphorylation of and results in increased activity of MAPK1 protein] (PMID 20406653)
- CAV1 mutant form inhibits the reaction [3,4,5,3',4'-pentachlorobiphenyl results in increased phosphorylation of and results in increased activity of MAPK3 protein] (PMID 20406653)
- [3,4,5,3',4'-pentachlorobiphenyl co-treated with Methionine deficiency co-treated with Choline deficiency] results in increased expression of CCL2 protein (PMID 28973532)
- 3,4,5,3',4'-pentachlorobiphenyl promotes the reaction [[Methionine deficiency co-treated with Choline deficiency] results in increased expression of CCL2 mRNA] (PMID 28973532)
- [Palm Oil analog co-treated with 3,4,5,3',4'-pentachlorobiphenyl] results in increased expression of CCL2 mRNA (PMID 39197524)
- [Palm Oil co-treated with 3,4,5,3',4'-pentachlorobiphenyl] results in increased expression of CCL2 mRNA (PMID 39197524)
- Sunphenon inhibits the reaction [3,4,5,3',4'-pentachlorobiphenyl results in increased expression of CCL2 mRNA] (PMID 24378064)
- Sunphenon inhibits the reaction [3,4,5,3',4'-pentachlorobiphenyl results in increased expression of CCL3 mRNA] (PMID 24378064)
- [3,4,5,3',4'-pentachlorobiphenyl co-treated with Methionine deficiency co-treated with Choline deficiency] results in increased expression of CD36 mRNA (PMID 28973532)
- 3,4,5,3',4'-pentachlorobiphenyl inhibits the reaction [aroclor 1260 results in increased expression of CD36 mRNA] (PMID 30312631)
- 3,4,5,3',4'-pentachlorobiphenyl inhibits the reaction [[Methionine deficiency co-treated with Choline deficiency] results in increased expression of CD36 mRNA] (PMID 28163111)
- aroclor 1260 inhibits the reaction [3,4,5,3',4'-pentachlorobiphenyl results in increased expression of CD36 mRNA] (PMID 30312631)
- [3,4,5,3',4'-pentachlorobiphenyl co-treated with Diethylnitrosamine] results in increased expression of CES1D protein (PMID 23457121)
- [Palm Oil analog co-treated with 3,4,5,3',4'-pentachlorobiphenyl] results in increased expression of COL1A1 mRNA (PMID 39197524)
- [Palm Oil co-treated with 3,4,5,3',4'-pentachlorobiphenyl] results in increased expression of COL1A1 mRNA (PMID 39197524)
- [3,4,5,3',4'-pentachlorobiphenyl co-treated with Methionine deficiency co-treated with Choline deficiency] results in decreased expression of CPT1A mRNA (PMID 28973532)
- aroclor 1260 inhibits the reaction [3,4,5,3',4'-pentachlorobiphenyl results in increased expression of CPT1A mRNA] (PMID 30312631)
- [Methionine deficiency co-treated with Choline deficiency co-treated with 3,4,5,3',4'-pentachlorobiphenyl] results in decreased expression of CPT1A mRNA (PMID 28163111)
- [Palm Oil co-treated with 3,4,5,3',4'-pentachlorobiphenyl] results in decreased expression of CPT1C protein (PMID 39197524)
- [Palm Oil analog co-treated with 3,4,5,3',4'-pentachlorobiphenyl] results in increased expression of CXCL1 mRNA (PMID 39197524)
- [Palm Oil co-treated with 3,4,5,3',4'-pentachlorobiphenyl] results in increased expression of CXCL1 mRNA (PMID 39197524)
- [Palm Oil analog co-treated with 3,4,5,3',4'-pentachlorobiphenyl] results in increased expression of CXCL15 mRNA (PMID 39197524)
- [Palm Oil co-treated with 3,4,5,3',4'-pentachlorobiphenyl] results in increased expression of CXCL15 mRNA (PMID 39197524)
- [Palm Oil analog co-treated with 3,4,5,3',4'-pentachlorobiphenyl] results in increased expression of CXCL9 mRNA (PMID 39197524)
- [Palm Oil co-treated with 3,4,5,3',4'-pentachlorobiphenyl] results in increased expression of CXCL9 mRNA (PMID 39197524)
- 2,4,5,2',4',5'-hexachlorobiphenyl inhibits the reaction [3,4,5,3',4'-pentachlorobiphenyl results in increased expression of CYP1A1 mRNA] (PMID 12628580)
- 2,4,5,2',4',5'-hexachlorobiphenyl promotes the reaction [[3,4,5,3',4'-pentachlorobiphenyl co-treated with Diethylnitrosamine] results in increased expression of CYP1A1 mRNA] (PMID 23457121)
- [3,4,5,3',4'-pentachlorobiphenyl co-treated with Diethylnitrosamine] results in increased expression of CYP1A1 mRNA (PMID 23457121)
- [Chlorodiphenyl (54% Chlorine) co-treated with 3,4,5,3',4'-pentachlorobiphenyl] results in increased expression of CYP1A1 mRNA (PMID 30991879)
- [3,4,5,3',4'-pentachlorobiphenyl co-treated with Methionine deficiency co-treated with Choline deficiency] results in increased expression of CYP1A2 mRNA (PMID 28973532)
- [aroclor 1260 co-treated with 3,4,5,3',4'-pentachlorobiphenyl] results in increased expression of CYP1A2 mRNA (PMID 30312631)
- CYP1A2 results in decreased susceptibility to 3,4,5,3',4'-pentachlorobiphenyl (PMID 21571617)
- [Methionine deficiency co-treated with Choline deficiency co-treated with 3,4,5,3',4'-pentachlorobiphenyl] results in increased expression of CYP1A2 mRNA (PMID 28163111)
- [MT1 protein affects the susceptibility to 3,4,5,3',4'-pentachlorobiphenyl] which affects the expression of CYP1A2 mRNA (PMID 26770886)
- [MT2 protein affects the susceptibility to 3,4,5,3',4'-pentachlorobiphenyl] which affects the expression of CYP1A2 mRNA (PMID 26770886)
- Sunphenon promotes the reaction [3,4,5,3',4'-pentachlorobiphenyl results in increased expression of CYP1B1 mRNA] (PMID 24378064)
- 3,4,5,3',4'-pentachlorobiphenyl affects the reaction [aroclor 1260 results in increased expression of CYP2B10 mRNA] (PMID 30312631)
- aroclor 1260 promotes the reaction [3,4,5,3',4'-pentachlorobiphenyl results in increased expression of CYP2B10 mRNA] (PMID 30312631)
- 3,4,5,3',4'-pentachlorobiphenyl inhibits the reaction [aroclor 1260 results in increased expression of CYP3A11 mRNA] (PMID 30312631)
- aroclor 1260 promotes the reaction [3,4,5,3',4'-pentachlorobiphenyl results in increased expression of CYP4A10 mRNA] (PMID 30312631)
- [Palm Oil analog co-treated with 3,4,5,3',4'-pentachlorobiphenyl] results in increased expression of DDIT3 mRNA (PMID 39197524)
- [Palm Oil co-treated with 3,4,5,3',4'-pentachlorobiphenyl] results in increased expression of DDIT3 mRNA (PMID 39197524)
- [3,4,5,3',4'-pentachlorobiphenyl co-treated with Methionine deficiency co-treated with Choline deficiency] results in decreased expression of DGAT2 mRNA (PMID 28973532)
- 3,4,5,3',4'-pentachlorobiphenyl inhibits the reaction [aroclor 1260 results in increased expression of FABP1 mRNA] (PMID 30312631)
- aroclor 1260 inhibits the reaction [3,4,5,3',4'-pentachlorobiphenyl results in increased expression of FABP1 mRNA] (PMID 30312631)
- [3,4,5,3',4'-pentachlorobiphenyl co-treated with Methionine deficiency co-treated with Choline deficiency] results in decreased expression of FAS mRNA (PMID 28973532)
- 3,4,5,3',4'-pentachlorobiphenyl inhibits the reaction [aroclor 1260 results in decreased expression of FASN mRNA] (PMID 30312631)
- aroclor 1260 inhibits the reaction [3,4,5,3',4'-pentachlorobiphenyl results in decreased expression of FASN mRNA] (PMID 30312631)
- [Methionine deficiency co-treated with Choline deficiency co-treated with 3,4,5,3',4'-pentachlorobiphenyl] results in decreased expression of FASN mRNA (PMID 28163111)
- [Palm Oil analog co-treated with 3,4,5,3',4'-pentachlorobiphenyl] results in increased expression of FASN mRNA (PMID 39197524)
- 3,4,5,3',4'-pentachlorobiphenyl inhibits the reaction [aroclor 1260 results in decreased expression of FGF21 mRNA] (PMID 30312631)
- aroclor 1260 inhibits the reaction [3,4,5,3',4'-pentachlorobiphenyl results in decreased expression of FGF21 mRNA] (PMID 30312631)
- [Methionine deficiency co-treated with Choline deficiency co-treated with 3,4,5,3',4'-pentachlorobiphenyl] results in decreased expression of FGF21 mRNA (PMID 28163111)
- [Palm Oil analog co-treated with 3,4,5,3',4'-pentachlorobiphenyl] results in decreased expression of FIS1 mRNA (PMID 39197524)
- [Palm Oil co-treated with 3,4,5,3',4'-pentachlorobiphenyl] results in decreased expression of FIS1 mRNA (PMID 39197524)
- [3,4,5,3',4'-pentachlorobiphenyl co-treated with Methionine deficiency co-treated with Choline deficiency] results in increased expression of FMO3 mRNA (PMID 28973532)
- 3,4,5,3',4'-pentachlorobiphenyl promotes the reaction [[Methionine deficiency co-treated with Choline deficiency] results in increased expression of FMO3 mRNA] (PMID 28163111)
- 3,4,5,3',4'-pentachlorobiphenyl inhibits the reaction [aroclor 1260 results in decreased expression of G6PC1 mRNA] (PMID 30312631)
- aroclor 1260 inhibits the reaction [3,4,5,3',4'-pentachlorobiphenyl results in decreased expression of G6PC1 mRNA] (PMID 30312631)
- [Methionine deficiency co-treated with Choline deficiency co-treated with 3,4,5,3',4'-pentachlorobiphenyl] results in decreased expression of G6PC1 mRNA (PMID 28163111)
- [Palm Oil analog co-treated with 3,4,5,3',4'-pentachlorobiphenyl] results in decreased expression of GADD45B mRNA (PMID 39197524)
- [Palm Oil co-treated with 3,4,5,3',4'-pentachlorobiphenyl] results in decreased expression of GADD45B mRNA (PMID 39197524)
- [3,4,5,3',4'-pentachlorobiphenyl co-treated with Sunphenon] affects the expression of GLRX2 mRNA (PMID 24378064)
- [3,4,5,3',4'-pentachlorobiphenyl co-treated with perfluorooctane sulfonic acid] results in increased activity of GPT protein (PMID 33096110)
- [Palm Oil analog co-treated with 3,4,5,3',4'-pentachlorobiphenyl] results in increased activity of GPT protein (PMID 39197524)
- [Palm Oil co-treated with 3,4,5,3',4'-pentachlorobiphenyl] results in increased activity of GPT protein (PMID 39197524)
- [3,4,5,3',4'-pentachlorobiphenyl co-treated with Sunphenon] affects the expression of GPX3 mRNA (PMID 24378064)
- [3,4,5,3',4'-pentachlorobiphenyl co-treated with 2,4,5,2',4',5'-hexachlorobiphenyl co-treated with Diethylnitrosamine] results in increased expression of GRHPR protein (PMID 23457121)
- [3,4,5,3',4'-pentachlorobiphenyl co-treated with Sunphenon] affects the expression of GSR mRNA (PMID 24378064)
- [3,4,5,3',4'-pentachlorobiphenyl co-treated with Sunphenon] results in increased expression of GSR protein (PMID 24378064)
- [3,4,5,3',4'-pentachlorobiphenyl co-treated with Sunphenon] affects the expression of GSTA1 mRNA (PMID 24378064)
- [3,4,5,3',4'-pentachlorobiphenyl co-treated with Sunphenon] affects the expression of GSTA4 mRNA (PMID 24378064)
- [3,4,5,3',4'-pentachlorobiphenyl co-treated with Sunphenon] affects the expression of GSTM1 mRNA (PMID 24378064)
- [3,4,5,3',4'-pentachlorobiphenyl co-treated with Sunphenon] affects the expression of GSTM2 mRNA (PMID 24378064)
- Sunphenon promotes the reaction [3,4,5,3',4'-pentachlorobiphenyl results in increased expression of GSTM3 mRNA] (PMID 24378064)
- HAMP protein results in decreased susceptibility to 3,4,5,3',4'-pentachlorobiphenyl (PMID 25686467)
- Acetylcysteine inhibits the reaction [Melatonin inhibits the reaction [3,4,5,3',4'-pentachlorobiphenyl results in decreased expression of HMOX1 mRNA]] (PMID 37598416)
- Acetylcysteine inhibits the reaction [Melatonin inhibits the reaction [3,4,5,3',4'-pentachlorobiphenyl results in decreased expression of HMOX1 protein]] (PMID 37598416)
- Melatonin inhibits the reaction [3,4,5,3',4'-pentachlorobiphenyl results in decreased expression of HMOX1 mRNA] (PMID 37598416)
- Melatonin inhibits the reaction [3,4,5,3',4'-pentachlorobiphenyl results in decreased expression of HMOX1 protein] (PMID 37598416)
- [Methionine deficiency co-treated with Choline deficiency co-treated with 3,4,5,3',4'-pentachlorobiphenyl] results in increased expression of HMOX1 mRNA (PMID 28163111)
- 3,4,5,3',4'-pentachlorobiphenyl promotes the reaction [[Methionine deficiency co-treated with Choline deficiency] results in increased expression of ICAM1 protein] (PMID 28973532)
- [perfluorooctane sulfonic acid co-treated with 3,4,5,3',4'-pentachlorobiphenyl] results in increased expression of ICAM1 mRNA (PMID 33096110)
- 3,4,5,3',4'-pentachlorobiphenyl inhibits the reaction [aroclor 1260 results in increased expression of IGF1 mRNA] (PMID 30312631)
- aroclor 1260 inhibits the reaction [3,4,5,3',4'-pentachlorobiphenyl results in increased expression of IGF1 mRNA] (PMID 30312631)
- 2,5,2',5'-tetrachlorobiphenyl inhibits the reaction [3,4,5,3',4'-pentachlorobiphenyl inhibits the reaction [Lipopolysaccharides results in increased expression of IGH mRNA]] (PMID 12628580)
- 3,4,5,3',4'-pentachlorobiphenyl inhibits the reaction [Lipopolysaccharides results in increased expression of IGH mRNA] (PMID 12628580)
- [3,4,5,3',4'-pentachlorobiphenyl co-treated with Methionine deficiency co-treated with Choline deficiency] results in decreased expression of IL10 mRNA (PMID 28973532)
- Acetylcysteine inhibits the reaction [3,4,5,3',4'-pentachlorobiphenyl results in decreased expression of IL10 protein] (PMID 37598416)
- Melatonin inhibits the reaction [3,4,5,3',4'-pentachlorobiphenyl results in decreased expression of IL10 mRNA] (PMID 37598416)
- Melatonin inhibits the reaction [3,4,5,3',4'-pentachlorobiphenyl results in decreased expression of IL10 protein] (PMID 37598416)
- 3,4,5,3',4'-pentachlorobiphenyl results in increased secretion of [IL12A protein binds to IL12B protein] (PMID 29216392)
- Acetylcysteine inhibits the reaction [3,4,5,3',4'-pentachlorobiphenyl results in increased expression of IL1B mRNA] (PMID 37598416)
- Acetylcysteine inhibits the reaction [3,4,5,3',4'-pentachlorobiphenyl results in increased expression of IL1B protein] (PMID 37598416)
- Melatonin inhibits the reaction [3,4,5,3',4'-pentachlorobiphenyl results in increased expression of IL1B mRNA] (PMID 37598416)
- Melatonin inhibits the reaction [3,4,5,3',4'-pentachlorobiphenyl results in increased expression of IL1B protein] (PMID 37598416)
- [3,4,5,3',4'-pentachlorobiphenyl co-treated with Methionine deficiency co-treated with Choline deficiency] results in increased expression of IL6 mRNA (PMID 28973532)
- [3,4,5,3',4'-pentachlorobiphenyl co-treated with Palm Oil analog] results in increased expression of IL6 protein (PMID 39197524)
- [3,4,5,3',4'-pentachlorobiphenyl co-treated with Palm Oil] results in increased expression of IL6 protein (PMID 39197524)
- Acetylcysteine inhibits the reaction [3,4,5,3',4'-pentachlorobiphenyl results in increased expression of IL6 mRNA] (PMID 37598416)
- Acetylcysteine inhibits the reaction [3,4,5,3',4'-pentachlorobiphenyl results in increased expression of IL6 protein] (PMID 37598416)
- [aroclor 1260 co-treated with 3,4,5,3',4'-pentachlorobiphenyl] results in increased expression of IL6 mRNA (PMID 30312631)
- Melatonin inhibits the reaction [3,4,5,3',4'-pentachlorobiphenyl results in increased expression of IL6 mRNA] (PMID 37598416)
- Melatonin inhibits the reaction [3,4,5,3',4'-pentachlorobiphenyl results in increased expression of IL6 protein] (PMID 37598416)
- 3,4,5,3',4'-pentachlorobiphenyl inhibits the reaction [aroclor 1260 results in increased expression of INS1 mRNA] (PMID 30312631)
- aroclor 1260 inhibits the reaction [3,4,5,3',4'-pentachlorobiphenyl results in increased expression of INS1 mRNA] (PMID 30312631)
- [Palm Oil analog co-treated with 3,4,5,3',4'-pentachlorobiphenyl] results in increased expression of INS1 protein (PMID 39197524)
- [Palm Oil co-treated with 3,4,5,3',4'-pentachlorobiphenyl] results in increased expression of INS1 protein (PMID 39197524)
- [3,4,5,3',4'-pentachlorobiphenyl co-treated with Diethylnitrosamine] results in increased expression of KRT10 protein (PMID 23457121)
- LDLR gene mutant form results in increased susceptibility to 3,4,5,3',4'-pentachlorobiphenyl (PMID 29216392)
- [3,4,5,3',4'-pentachlorobiphenyl co-treated with Methionine deficiency co-treated with Choline deficiency] results in decreased expression of LEP protein (PMID 28973532)
- 3,4,5,3',4'-pentachlorobiphenyl results in increased phosphorylation of and results in increased activity of MAPK1 protein (PMID 20406653)
- 3,4,5,3',4'-pentachlorobiphenyl results in increased phosphorylation of and results in increased activity of MAPK3 protein (PMID 20406653)
- [Palm Oil analog co-treated with 3,4,5,3',4'-pentachlorobiphenyl] results in decreased expression of MFF mRNA (PMID 39197524)
- [Palm Oil co-treated with 3,4,5,3',4'-pentachlorobiphenyl] results in decreased expression of MFF mRNA (PMID 39197524)
- [Palm Oil analog co-treated with 3,4,5,3',4'-pentachlorobiphenyl] results in decreased expression of MFN2 mRNA (PMID 39197524)
- [Palm Oil co-treated with 3,4,5,3',4'-pentachlorobiphenyl] results in decreased expression of MFN2 mRNA (PMID 39197524)
- 3,4,5,3',4'-pentachlorobiphenyl promotes the reaction [[Methionine deficiency co-treated with Choline deficiency] results in increased expression of MMP9 protein] (PMID 28973532)
- [Palm Oil analog co-treated with 3,4,5,3',4'-pentachlorobiphenyl] results in increased activity of MMP9 protein (PMID 39197524)
- [Palm Oil co-treated with 3,4,5,3',4'-pentachlorobiphenyl] results in increased activity of MMP9 protein (PMID 39197524)
- [3,4,5,3',4'-pentachlorobiphenyl co-treated with Methionine deficiency co-treated with Choline deficiency] results in decreased expression of MOGAT1 mRNA (PMID 28973532)
- MT1 protein affects the susceptibility to 3,4,5,3',4'-pentachlorobiphenyl (PMID 26770886)
- [MT1 protein affects the susceptibility to 3,4,5,3',4'-pentachlorobiphenyl] which results in decreased abundance of Copper (PMID 26770886)
- [MT1 protein affects the susceptibility to 3,4,5,3',4'-pentachlorobiphenyl] which results in decreased abundance of Manganese (PMID 26770886)
- [MT1 protein affects the susceptibility to 3,4,5,3',4'-pentachlorobiphenyl] which results in decreased abundance of Zinc (PMID 26770886)
- MT2 protein affects the susceptibility to 3,4,5,3',4'-pentachlorobiphenyl (PMID 26770886)
- [MT2 protein affects the susceptibility to 3,4,5,3',4'-pentachlorobiphenyl] which results in decreased abundance of Copper (PMID 26770886)
- [MT2 protein affects the susceptibility to 3,4,5,3',4'-pentachlorobiphenyl] which results in decreased abundance of Manganese (PMID 26770886)
- [MT2 protein affects the susceptibility to 3,4,5,3',4'-pentachlorobiphenyl] which results in decreased abundance of Zinc (PMID 26770886)
- [3,4,5,3',4'-pentachlorobiphenyl co-treated with Methionine deficiency co-treated with Choline deficiency] results in decreased expression of MTTP mRNA (PMID 28973532)
- 3,4,5,3',4'-pentachlorobiphenyl promotes the reaction [perfluorooctane sulfonic acid results in increased expression of NFE2L2 mRNA] (PMID 33096110)
- Acetylcysteine inhibits the reaction [Melatonin inhibits the reaction [3,4,5,3',4'-pentachlorobiphenyl results in decreased expression of NFE2L2 mRNA]] (PMID 37598416)
- Acetylcysteine inhibits the reaction [Melatonin inhibits the reaction [3,4,5,3',4'-pentachlorobiphenyl results in decreased expression of NFE2L2 protein]] (PMID 37598416)
- Melatonin inhibits the reaction [3,4,5,3',4'-pentachlorobiphenyl results in decreased expression of NFE2L2 mRNA] (PMID 37598416)
- Melatonin inhibits the reaction [3,4,5,3',4'-pentachlorobiphenyl results in decreased expression of NFE2L2 protein] (PMID 37598416)
- 3,4,5,3',4'-pentachlorobiphenyl inhibits the reaction [aroclor 1260 results in increased expression of NKX6-1 mRNA] (PMID 30312631)
- aroclor 1260 inhibits the reaction [3,4,5,3',4'-pentachlorobiphenyl results in increased expression of NKX6-1 mRNA] (PMID 30312631)
- [3,4,5,3',4'-pentachlorobiphenyl co-treated with perfluorooctane sulfonic acid] results in increased expression of NQO1 mRNA (PMID 33096110)
- 3,4,5,3',4'-pentachlorobiphenyl promotes the reaction [[Methionine deficiency co-treated with Choline deficiency] results in increased expression of NQO1 mRNA] (PMID 28163111)
- Acetylcysteine inhibits the reaction [Melatonin inhibits the reaction [3,4,5,3',4'-pentachlorobiphenyl results in decreased expression of NQO1 mRNA]] (PMID 37598416)
- Acetylcysteine inhibits the reaction [Melatonin inhibits the reaction [3,4,5,3',4'-pentachlorobiphenyl results in decreased expression of NQO1 protein]] (PMID 37598416)
- Melatonin inhibits the reaction [3,4,5,3',4'-pentachlorobiphenyl results in decreased expression of NQO1 mRNA] (PMID 37598416)
- Melatonin inhibits the reaction [3,4,5,3',4'-pentachlorobiphenyl results in decreased expression of NQO1 protein] (PMID 37598416)
- Sunphenon promotes the reaction [3,4,5,3',4'-pentachlorobiphenyl results in increased expression of NQO1 mRNA] (PMID 24378064)
- Sunphenon promotes the reaction [3,4,5,3',4'-pentachlorobiphenyl results in increased expression of NQO1 protein] (PMID 24378064)
- 3,4,5,3',4'-pentachlorobiphenyl inhibits the reaction [aroclor 1260 results in decreased expression of NR1I2 mRNA] (PMID 30312631)
- aroclor 1260 inhibits the reaction [3,4,5,3',4'-pentachlorobiphenyl results in decreased expression of NR1I2 mRNA] (PMID 30312631)
- [aroclor 1260 co-treated with 3,4,5,3',4'-pentachlorobiphenyl] results in increased expression of NR1I3 mRNA (PMID 30312631)
